Organism: Homo sapiens
Category: Metabolite Pathway / Metabolic

## Summary
Etidronic acid is a drug that is not metabolized by the human body as determined by current research and biotransformer analysis. Etidronic acid passes through the liver and is then excreted from the body mainly through the kidney.

## Proteins
Solute carrier organic anion transporter family member 1B1 (SLCO1B1, Q9Y6L6)

## Compounds and other labels in the diagram
Etidronic acid; Liver

## References
PMID 29126136, PMID 10358072, PMID 10601278, PMID 10644574

Pathway: Etidronic acid Drug Metabolism (SMP0130677)